# tripartite motif-containing protein 5
KEGG ortholog K10648
Symbol: TRIM5
EC: 2.3.2.27

[Pathways]
Viral life cycle - HIV-1 (map03250)
Human immunodeficiency virus 1 infection (map05170)

[Functional classification]
KEGG Orthology (KO) > Brite Hierarchies > Protein families: genetic information processing > Ubiquitin system
Enzymes > 2. Transferases > 2.3  Acyltransferases > 2.3.2  Aminoacyltransferases > 2.3.2.27  RING-type E3 ubiquitin transferase
Ubiquitin system > Ubiquitin ligases (E3) > Single Ring-finger type E3 > TRIM/RBCC proteins

[Genes in model organisms]
Homo sapiens (human): TRIM5
Mus musculus (house mouse): Trim30d, Trim12c, Trim5
Rattus norvegicus (rat): Trim5, Trim30d

[References]
Uchil PD et al. TRIM E3 ligases interfere with early and late stages of the retroviral life cycle. PLoS Pathog 4:e16 (2008) doi:10.1371/journal.ppat.0040016
Sawyer SL et al. High-frequency persistence of an impaired allele of the retroviral defense gene TRIM5alpha in humans. Curr Biol 16:95-100 (2006) doi:10.1016/j.cub.2005.11.045
